Iqcn, Cdc42 mouse PMID:37140151
Organism: Mus musculus
Type: Gene Ontology causal activity model

Activities:
1. activity of Iqcn [PMID 37140151]
   is causally upstream of or within sperm flagellum assembly [PMID 37140151]

2. activity of Iqcn [PMID 37140151]
   is causally upstream of or within single fertilization [PMID 37140151]

3. protein binding, enabled by Iqcn [PMID 37140151]

4. protein binding, enabled by Cdc42 [PMID 37140151]

Gene products: Cdc42, Iqcn